MNXR173145: Glycerol hydro-lyase

Reaction: glycerol = (R)-lactaldehyde + H2O
Mass and charge balanced.
Compounds:
- glycerol (MNXM89612; chebi:17754), C3H8O3, charge 0, SMILES OCC(O)CO
- (R)-lactaldehyde (MNXM909; chebi:17167), C3H6O2, charge 0, SMILES C[C@@H](O)C=O
- H2O (WATER; mnx:WATER), H2O, charge 0, SMILES [H]O[H]
EC numbers: 4.2.1.30 (glycerol dehydratase)

The same reaction in each source database:
- ModelSEED rxn15107 (Glycerol hydro-lyase; R01048): Glycerol = H2O + D-Lactaldehyde
